A drug

[Properties]
- Formula: C38H37F3N6O3
- Exact mass: 682.2879
- Mol weight: 682.73

[Efficacy]
- Antifungal, Ergosterol biosynthesis inhibitor

[Targets]
- sterol 14alpha-demethylase

[Pathways of the targets]
- Steroid biosynthesis (ko00100)

[Class]
- Antifungal
- DG01523  Triazole antifungal

The drug described above: Opelconazole (USAN/INN)
KEGG drug D12326

[Classification]
- Drug groups > Antifungal > DG01523  Triazole antifungal

[Comment]
- Treatment of aspergillosis

[Cross-references]
- CAS: 1931946-73-4
- PubChem: 497620739
